Relations of Homo sapiens MIR493 in Comparative Toxicogenomics Database, through Pathway Commons

MIR493 is affected by 17beta-estradiol [PMID 22113133]; arsenite(3-) [PMID 22728250]; benzo[a]pyrene [PMID 27901495]; bisphenol A [PMID 31601247]; ethanol [PMID 21878650]; hydrogen peroxide [PMID 26339600].